Ferrous glycine sulfate Drug Metabolism (PW132219)

Organism: Homo sapiens
Category: Metabolic

Description:
Ferrous glycine sulfate is a drug that is not metabolized by the human body as determined by current research and biotransformer analysis. Ferrous glycine sulfate passes through the liver and is then excreted from the body mainly through the kidney.

Proteins:
Solute carrier organic anion transporter family member 1B1 (SLCO1B1, Q9Y6L6)

Compounds and other labels in the diagram:
Glycine; Liver; Sulfate

References:
PMID 29126136